# glutaryl-CoA dehydrogenase (acceptor)
EC 1.3.99.32
Class: Oxidoreductases > Acting on the CH-CH group of donors > With unknown physiological acceptors
Systematic name: glutaryl-CoA:acceptor 2,3-oxidoreductase (non-decarboxylating)
Also called: GDHDes; nondecarboxylating glutaryl-coenzyme A dehydrogenase; nondecarboxylating glutaconyl-coenzyme A-forming GDH; glutaryl-CoA dehydrogenase (non-decarboxylating)

Reaction:
glutaryl-CoA + acceptor = (E)-glutaconyl-CoA + reduced acceptor

Reactions in KEGG:
Glutaryl-CoA + Acceptor <=> Glutaconyl-1-CoA + Reduced acceptor (R05579)

Substrates:
glutaryl-CoA; acceptor

Products:
(E)-glutaconyl-CoA; reduced acceptor

Pathways:
Benzoate degradation (map00362)
Metabolic pathways (map01100)
Microbial metabolism in diverse environments (map01120)

Comment:
The enzyme contains FAD. The anaerobic, sulfate-reducing bacterium Desulfococcus multivorans contains two glutaryl-CoA dehydrogenases: a decarboxylating enzyme (EC 1.3.8.6), and a nondecarboxylating enzyme (this entry). The two enzymes cause different structural changes around the glutaconyl carboxylate group, primarily due to the presence of either a tyrosine or a valine residue, respectively, at the active site.

Orthologs:
glutaryl-CoA dehydrogenase (non-decarboxylating) (acd, K16173)

History:
EC 1.3.99.32 created 2012, modified 2013

References:
Wischgoll S et al. Decarboxylating and nondecarboxylating glutaryl-coenzyme A dehydrogenases in the aromatic metabolism of obligately anaerobic bacteria. J Bacteriol 191:4401-9 (2009) PMID:19395484
Wischgoll S et al. Structural basis for promoting and preventing decarboxylation in glutaryl-coenzyme a dehydrogenases. Biochemistry 49:5350-7 (2010) PMID:20486657
